EC 2.5.1.92: (2Z,6Z)-farnesyl diphosphate synthase (BRENDA)
Reaction: dimethylallyl diphosphate + 2 isopentenyl diphosphate = 2 diphosphate + (2Z,6Z)-farnesyl diphosphate
Class: Transferases > Transferring alkyl or aryl groups, other than methyl groups > Transferring alkyl or aryl groups, other than methyl groups (only sub-subclass identified to date)
Synonyms: cis,cis-farnesyl diphosphate synthase, cis-prenyltransferase, CPT1, IDS3, More, short-chain cis-prenyldiphosphate synthase, short-chain SlCPT, SlCPT6, trans-isoprenyl diphosphate synthase, Z,Z-farnesyl diphosphate synthase, Z,Z-farnesyl pyrophosphate synthase, Z,Z-FPP synthase, zFPS
MetaCyc pathways: bergamotene biosynthesis II; nerol biosynthesis; trichome monoterpenes biosynthesis

Protein:
- Solanum habrochaites, Geobacillus stearothermophilus [Kang 2014, Samori 2017]
- gene PF3D7_1128400; Plasmodium falciparum, Plasmodium falciparum clone 3D7 [Jordao 2013]
- A0A140AZ58; Phyllotreta striolata [Beran 2016]
- CPT6 (K7W9N9) (CPT6 (K7W9N9): gene SlCPT6); Solanum lycopersicum [Akhtar 2013]
- CPT6 (K7W9N9) (gene SlCPT6); Solanum lycopersicum MP-1 [Akhtar 2013]
- ZFPS (B8XA40); Solanum habrochaites [Sallaud 2009, Chan 2017]
- ZFPS (B8XA40) (monoterpene-producing accession LA1393, gene zFPS of the CPT1 locus); Solanum habrochaites [Surmacz 2014]

Natural substrates and products:
- a bifunctional enzyme farnesyl diphosphate/geranylgeranyl diphosphate synthase exists in Plasmodium falciparum; Plasmodium falciparum, Plasmodium falciparum clone 3D7 [Jordao 2013]
- dimethylallyl diphosphate + 2 isopentenyl diphosphate -> 2 diphosphate + (2Z,6Z)-farnesyl diphosphate; Solanum habrochaites, Plasmodium falciparum, Plasmodium falciparum clone 3D7, Phyllotreta striolata [Sallaud 2009, Surmacz 2014, Jordao 2013, Kang 2014, Beran 2016]
- dimethylallyl diphosphate + 2 isopentenyl diphosphate -> 2 diphosphate + (2Z,6Z)-farnesyl diphosphate (the product farnesyl diphosphate is an important precursor in the isoprenoid synthesis pathway); Geobacillus stearothermophilus [Samori 2017]
- neryl diphosphate + 2 isopentenyl diphosphate -> 2 diphosphate + (2Z,6Z)-farnesyl diphosphate; Solanum lycopersicum, Solanum lycopersicum MP-1 [Akhtar 2013]

Substrates and products:
- product analysis by radio-TLC and GC-MS; Solanum lycopersicum, Solanum lycopersicum MP-1 [Akhtar 2013]
- the enzyme also performs the synthesis of (2E,6E)-farnesyl diphosphate from geranyl diphosphate and isopentenyl diphosphate, reaction of EC 2.5.1.10, and of geranylgeranyl diphosphate from (2E,6E)-farnesyl diphosphate and isopentenyl diphosphate, reaction of EC 2.5.1.29. Product identification by thin layer chromatography and mass spectrometry; Plasmodium falciparum, Plasmodium falciparum clone 3D7 [Jordao 2013]
- the relative positioning of aromatic amino acid residues at positions 100 and 107 determines the ability of these enzymes to synthesize neryl diphosphate or (2Z,6Z)-farnesyl diphosphate; Solanum habrochaites [Surmacz 2014]
- dimethylallyl diphosphate + 2 isopentenyl diphosphate -> (2Z,6Z)-farnesyl diphosphate + 2 diphosphate (head-to-middle condensation function is observed in the N-terminal truncated enzyme. High substrate specificity is demonstrated in this enzyme as the irregular function only occurs without the presence of isopentenyl diphosphate); Solanum habrochaites [Chan 2017]
- dimethylallyl diphosphate + 2 isopentenyl diphosphate -> 2 diphosphate + (2Z,6Z)-farnesyl diphosphate; Geobacillus stearothermophilus [Samori 2017]
- dimethylallyl diphosphate + 2 isopentenyl diphosphate -> 2 diphosphate + (2Z,6Z)-farnesyl diphosphate (positive cooperativity for the binding of the enzyme to isopentenyl diphosphate); Solanum habrochaites [Sallaud 2009]
- neryl diphosphate + 2 isopentenyl diphosphate -> 2 diphosphate + (2Z,6Z)-farnesyl diphosphate (neryl diphosphate is the preferred acceptor substrate); Solanum lycopersicum, Solanum lycopersicum MP-1 [Akhtar 2013]
- neryl diphosphate + isopentenyl diphosphate -> diphosphate + (2Z,6Z)-farnesyl diphosphate; Solanum habrochaites [Sallaud 2009, Surmacz 2014]

Metals and ions:
- Mg2+ (required); Solanum habrochaites, Plasmodium falciparum [Surmacz 2014, Jordao 2013]

Inhibitors (-):
- the enzyme is inhibited by nitrogen-containing bisphosphonates; Plasmodium falciparum [Jordao 2013]
- risedronate (competitive inhibitor); Plasmodium falciparum [Jordao 2013]

Ki:
- inhibition kinetics; Plasmodium falciparum [Jordao 2013]

KM:
- Michaelis-Menten kinetics; Plasmodium falciparum [Jordao 2013]
- 0.002 mM for isopentenyl diphosphate (pH 7.5, 37°C, recombinant enzyme, with dimethylallyl diphosphate); Plasmodium falciparum [Jordao 2013]
- 0.01 mM for dimethylallyl diphosphate (pH 7.8, 30°C, 0.035 mM isopentenyl diphosphate); Solanum habrochaites [Sallaud 2009]
- 0.01 mM for dimethylallyl diphosphate (pH 7.8, 30°C, 0.18 mM isopentenyl diphosphate); Solanum habrochaites [Sallaud 2009]
- 0.035 mM for dimethylallyl diphosphate (pH 7.8, 30°C, 0.21 mM isopentenyl diphosphate); Solanum habrochaites [Sallaud 2009]
- 0.037 mM for dimethylallyl diphosphate (pH 7.6, 30°C, mutant zFPS-M2); Solanum habrochaites [Surmacz 2014]
- 0.051 mM for neryl diphosphate (pH 7.6, 30°C, wild-type enzyme); Solanum habrochaites [Surmacz 2014]
- 0.068 mM for dimethylallyl diphosphate (pH 7.5, 37°C, recombinant enzyme, with isopentenyl diphosphate); Plasmodium falciparum [Jordao 2013]
- 0.076 mM for dimethylallyl diphosphate (pH 7.6, 30°C, wild-type enzyme); Solanum habrochaites [Surmacz 2014]
- 0.108 mM for isopentenyl diphosphate (pH 7.6, 30°C, mutant zFPS-M2); Solanum habrochaites [Surmacz 2014]
- 0.147 mM for isopentenyl diphosphate (pH 7.6, 30°C, wild-type enzyme); Solanum habrochaites [Surmacz 2014]
- 0.16 mM for dimethylallyl diphosphate (pH 7.6, 30°C, mutant zFPS-M10); Solanum habrochaites [Surmacz 2014]
- 0.228 mM for isopentenyl diphosphate (pH 7.6, 30°C, mutant zFPS-M10); Solanum habrochaites [Surmacz 2014]

kcat:
- 0.01 s-1 for dimethylallyl diphosphate (pH 7.6, 30°C, mutant zFPS-M2); Solanum habrochaites [Surmacz 2014]
- 0.022 s-1 for dimethylallyl diphosphate (pH 7.6, 30°C, mutant zFPS-M10); Solanum habrochaites [Surmacz 2014]
- 0.055 s-1 for dimethylallyl diphosphate (pH 7.6, 30°C, wild-type enzyme); Solanum habrochaites [Surmacz 2014]
- 0.066 s-1 for isopentenyl diphosphate (pH 7.6, 30°C, mutant zFPS-M10); Solanum habrochaites [Surmacz 2014]
- 0.069 s-1 for neryl diphosphate (pH 7.6, 30°C, wild-type enzyme); Solanum habrochaites [Surmacz 2014]
- 0.15 s-1 for isopentenyl diphosphate (pH 7.6, 30°C, mutant zFPS-M2); Solanum habrochaites [Surmacz 2014]
- 0.19 s-1 for isopentenyl diphosphate (pH 7.6, 30°C, wild-type enzyme); Solanum habrochaites [Surmacz 2014]

kcat/KM:
- 0.1 mM-1 s-1 for dimethylallyl diphosphate (pH 7.6, 30°C, mutant zFPS-M2); Solanum habrochaites [Surmacz 2014]
- 0.14 mM-1 s-1 for dimethylallyl diphosphate (pH 7.6, 30°C, mutant zFPS-M10); Solanum habrochaites [Surmacz 2014]
- 0.3 mM-1 s-1 for isopentenyl diphosphate (pH 7.6, 30°C, mutant zFPS-M10); Solanum habrochaites [Surmacz 2014]
- 0.31 mM-1 s-1 for isopentenyl diphosphate (pH 7.6, 30°C, mutant zFPS-M2); Solanum habrochaites [Surmacz 2014]
- 0.92 mM-1 s-1 for dimethylallyl diphosphate (pH 7.6, 30°C, wild-type enzyme); Solanum habrochaites [Surmacz 2014]
- 1.3 mM-1 s-1 for isopentenyl diphosphate (pH 7.6, 30°C, wild-type enzyme); Solanum habrochaites [Surmacz 2014]
- 1.3 mM-1 s-1 for neryl diphosphate (pH 7.6, 30°C, wild-type enzyme); Solanum habrochaites [Surmacz 2014]

Function:
- homology modeling and three-dimensional structure; Solanum habrochaites [Surmacz 2014]
- evolution (all the short-chain CPT genes from tomato (SlCPT1, SlCPT2 and SlCPT6) are closely linked to terpene synthase gene clusters. Six of the seven tomato CPT genes, SlCPT1, SlCPT2, SlCPT4, SlCPT5, SlCPT6 and SlCPT7, are in phylogenetic group 1 of the CPT superfamily); Solanum lycopersicum [Akhtar 2013]
- evolution (biochemical evolution of terpene biosynthesis in the glandular trichomes of Solanum species, comparative sequence analysis and evolutionary relationship of neryl diphosphate synthase 1 (EC 2.5.1.28, NDPS1) and (2Z,6Z)-farnesyl diphosphate synthase, cDNAs from the CPT1 locus, phylogenetic analysis, overview); Solanum habrochaites [Surmacz 2014]
- metabolism (in Solanum habrochaites accession LA1393, enzyme zFPS catalyzes the formation of (2Z,6Z)-farnesyl diphosphate,Z,Z-FPP, which is subsequently cyclized by santalene/bergamotene synthase (SBS) to form several sesquiterpenes); Solanum habrochaites [Surmacz 2014]
- physiological function (the enzyme is a key enzyme in the metabolism of virtually all isoprenoids and it interconnects the 5-carbon moiety isoprenoid synthesis with the mid- or long-chained compound synthesis. The synthesis of farnesyl diphosphate and geranylgeranyl diphosphate is required for biosynthesis of ubiquinone, dolichol, carotenoids, menaquinone, tocopherol, and protein prenylation); Plasmodium falciparum [Jordao 2013]

Localisation:
- chloroplast; Solanum habrochaites [Surmacz 2014]
- mitochondrion (probably); Solanum lycopersicum [Akhtar 2013]

Source tissue:
- enzyme SlCPT6 is exclusively expressed in red fruit and roots; Solanum lycopersicum [Akhtar 2013]
- the enzyme is constitutively expressed in all stages during the asexual intra-erythrocytic cycle of Plasmodium falciparum, overview; Plasmodium falciparum [Jordao 2013]
- fruit; Solanum lycopersicum [Akhtar 2013]
- fruit (almost exclusively expressed in red fruit and root); Solanum lycopersicum [Akhtar 2013]
- glandular trichome (type VI glandular trichome); Solanum habrochaites [Surmacz 2014]
- leaf; Solanum habrochaites [Sallaud 2009]
- root; Solanum lycopersicum [Akhtar 2013]
- root (almost exclusively expressed in red fruit and root); Solanum lycopersicum [Akhtar 2013]

Variants:
- change of 10 residues that correlate with changes in substrate in neryl diphosphate synthase, NDPS1, EC 2.5.1.28, from accession LA2409 to those found in zFPS, from accession LA1393 (Pro/Ser-45, which corresponds to the second residue in the predicted mature protein, is excluded), and reciprocal changes in zFPS (LA1393). The two resulting recombinant proteins are named NDPS1-M10 and zFPS-M10. The zFPS-M10 recombinant protein loses the ability to synthesize (2Z,6Z)-farnesyl diphosphate from dimethylallyl diphosphate and isopentenyl diphosphate but gains NDPS1 activity and synthesizes neryl diphosphate at levels similar to enzyme NDPS1 from accession LA2409; Solanum habrochaites [Surmacz 2014]
- D98E/S100Y/F107I (site-directed mutagenesis, mutant M3V1); Solanum habrochaites [Surmacz 2014]
- D98E/S100Y/L106I/F107I (site-directed mutagenesis, mutant M4); Solanum habrochaites [Surmacz 2014]
- S100Y/F107I (site-directed mutagenesis, mutant M2); Solanum habrochaites [Surmacz 2014]
- S100Y/L106I/F107I (site-directed mutagenesis, mutant M3V2); Solanum habrochaites [Surmacz 2014]

Subunits:
- x * 70000, about, recombinant GST-tagged enzyme, SDS-PAGE; Plasmodium falciparum [Jordao 2013]
- monomer; Solanum habrochaites [Sallaud 2009]

Molecular weight:
- 28000 Da (gel filtration); Solanum habrochaites [Sallaud 2009]
- 70000 Da; Plasmodium falciparum [Jordao 2013]

pH optimum:
- 7.4-7.5 (assay at); Plasmodium falciparum [Jordao 2013]
- 7.6 (assay at); Solanum habrochaites [Surmacz 2014]
- 7.8 (assay at); Solanum habrochaites [Chan 2017]

Temperature optimum:
- 30 °C (assay at); Solanum habrochaites [Surmacz 2014]
- 32 °C (assay at); Solanum habrochaites [Chan 2017]
- 37 °C (assay at); Plasmodium falciparum [Jordao 2013]

Crystal structure:
- sitting-drop vapor diffusion method at 18 °C. Crystal structure of N-terminal truncated enzyme lacking the N-terminal segment (residues 1-70) with the double mutations D71M and E75A is determined; Solanum habrochaites [Chan 2017]
- sitting-drop vapor diffusion method, the crystal structure is determined at 2.31 A resolution. The structure of GsFPPase shows a three-layered all alpha-helical fold and conserved functional domains similar to other prenyltransferases; Geobacillus stearothermophilus [Samori 2017]

Cloning:
- cloned in a bacterial expression vector with a poly-histidine tag located at the C terminus of the protein; Solanum habrochaites [Sallaud 2009]
- expression in Escherichia coli; Geobacillus stearothermophilus [Samori 2017]
- gene PF3D7_1128400, DNA and amino acid sequence determination and analysis, recombinant expression of GST-tagged enzyme in Escherichia coli strain BL21(DE3+) pLys RIL; Plasmodium falciparum [Jordao 2013]
- gene SlCPT6, located on chromosome 6, phylogenetic analysis, recombinant expression of GFP-tagged enzyme in Arabidopsis thaliana mesophyll protoplasts; Solanum lycopersicum [Akhtar 2013]
- gene zFPS of the CPT1 locus, DNA and amino acid sequence determination and analysis, sequence comparisons and phylogenetic analysis, functional expression of codon-optimized synthetic version of CPT1 of accession LA1777, a monoterpene-producing accession, recombinant expression of His-tagged wild-type and mutant enzymes in Escherichia coli; Solanum habrochaites [Surmacz 2014]

Purification:
- recombinant GST-tagged enzyme from Escherichia coli strain BL21(DE3+) pLys RIL by glutathione affinity chromatography to homogeneity; Plasmodium falciparum [Jordao 2013]
- recombinant His-tagged wild-type and mutant enzymes from Escherichia coli by nickel affinity chromatography; Solanum habrochaites [Surmacz 2014]

Application:
- drug development (the enzyme possibly represents an attractive drug target for the development of selective inhibitors aiming the erythrocytic stages of Plasmodium falciparum and development of more potent bisphosphonate-based inhibitors selectivity targeting this key point of the plasmodial isoprenoid metabolism); Plasmodium falciparum [Jordao 2013]

Names used:
- cf. EC 2.5.1.29 and EC 2.5.1.10; Plasmodium falciparum [Jordao 2013]
- cis,cis-farnesyl diphosphate synthase; Solanum habrochaites [Sallaud 2009]
- cis-prenyltransferase; Solanum habrochaites [Kang 2014]
- CPT1; Solanum habrochaites [Kang 2014]
- FPPase; Geobacillus stearothermophilus [Samori 2017]
- IDS3; Phyllotreta striolata [Beran 2016]
- short-chain cis-prenyldiphosphate synthase; Solanum lycopersicum [Akhtar 2013]
- short-chain SlCPT; Solanum lycopersicum [Akhtar 2013]
- SlCPT6; Solanum lycopersicum [Akhtar 2013]
- trans-isoprenyl diphosphate synthase; Phyllotreta striolata [Beran 2016]
- Z,Z-farnesyl diphosphate synthase; Solanum habrochaites [Surmacz 2014, Kang 2014, Chan 2017]
- Z,Z-farnesyl pyrophosphate synthase; Solanum habrochaites [Sallaud 2009]
- Z,Z-FPP synthase; Solanum habrochaites [Sallaud 2009]
- zFPS; Solanum habrochaites [Sallaud 2009, Surmacz 2014, Kang 2014]

References:
[Sallaud 2009] Sallaud, C.; Rontein, D.; Onillon, S.; Jabe, F.; Duffé, P.; Giacalone, C.; Thoraval, S.; Escoffier, C.; Herbette, G.; Leonhardt, N.; Causse, M.; Tissier, A. A novel pathway for sesquiterpene biosynthesis from Z,Z-farnesyl pyrophosphate in the wild tomato Solanum habrochaites (2009), Plant Cell, 21, 301-317.
[Akhtar 2013] Akhtar, T.A.; Matsuba, Y.; Schauvinhold, I.; Yu, G.; Lees, H.A.; Klein, S.E.; Pichersky, E. The tomato cis-prenyltransferase gene family (2013), Plant J., 73, 640-652.
[Surmacz 2014] Surmacz, L.; Plochocka, D.; Kania, M.; Danikiewicz, W.; Swiezewska, E. cis-Prenyltransferase atCPT6 produces a family of very short-chain polyisoprenoids in planta (2014), Biochim. Biophys. Acta, 1841, 240-250.
[Jordao 2013] Jordao, F.M.; Gabriel, H.B.; Alves, J.M.; Angeli, C.B.; Bifano, T.D.; Breda, A.; de Azevedo, M.F.; Basso, L.A.; Wunderlich, G.; Kimura, E.A.; Katzin, A.M. Cloning and characterization of bifunctional enzyme farnesyl diphosphate/geranylgeranyl diphosphate synthase from Plasmodium falciparum (2013), Malar. J., 12, 184.
[Kang 2014] Kang, J.H.; Gonzales-Vigil, E.; Matsuba, Y.; Pichersky, E.; Barry, C.S. Determination of residues responsible for substrate and product specificity of Solanum habrochaites short-chain cis-prenyltransferases (2014), Plant Physiol., 164, 80-91.
[Beran 2016] Beran, F.; Rahfeld, P.; Luck, K.; Nagel, R.; Vogel, H.; Wielsch, N.; Irmisch, S.; Ramasamy, S.; Gershenzon, J.; Heckel, D.G.; Koellner, T.G. Novel family of terpene synthases evolved from trans-isoprenyl diphosphate synthases in a flea beetle (2016), Proc. Natl. Acad. Sci. USA, 113, 2922-2927.
[Samori 2017] Samori, P.Y.; Makabe, K.; Ohya, N.; Hatano, B.; Murakami, S.; Kijima, T. Role of Cys73 in the thermostability of farnesyl diphosphate synthase from Geobacillus stearothermophilus (2017), 3 Biotech, 7, 236 .
[Chan 2017] Chan, Y.T.; Ko, T.P.; Yao, S.H.; Chen, Y.W.; Lee, C.C.; Wang, A.H. Crystal structure and potential head-to-middle condensation function of a Z,Z-farnesyl diphosphate synthase (2017), ACS Omega, 2, 930-936 .